Organism: Streptococcus pneumoniae serotype 4 (strain ATCC BAA-334 / TIGR4)

Sub-pathway: CTP from cytidine
Step 1 of 3: Uridine kinase, gene udk (SP_1208), UniProt P67413, EC 2.7.1.48
  uridine + ATP = UMP + ADP + H(+) [RHEA:16825]
  cytidine + ATP = CMP + ADP + H(+) [RHEA:24674]
  Location: Cytoplasm
  Evidence for the pathway: by sequence model

Pathway: CTP biosynthesis via salvage pathway (pyrimidine metabolism) in Streptococcus pneumoniae serotype 4 (strain ATCC BAA-334 / TIGR4).
